MNXR181989: flavonol 3-O-glucosyltransferase

Reaction: UDP (MNXM1102128) + quercetin 3-O-beta-D-glucoside (MNXM731494) = UDP-alpha-D-glucose (MNXM1364019) + (2S,3R)-dihydroquercetin (MNXM5678)
Not balanced or not checked.
Compounds:
- UDP (MNXM1102128; chebi:58223), C9H11N2O12P2, charge -3, SMILES O=C1C=CN([C@@H]2O[C@H](COP(=O)([O-])OP(=O)([O-])[O-])[C@@H](O)[C@H]2O)C(=O)N1
- quercetin 3-O-beta-D-glucoside (MNXM731494; chebi:144437), C21H19O12, charge -1, SMILES O=C1C(O[C@@H]2O[C@H](CO)[C@@H](O)[C@H](O)[C@H]2O)=C(C2=CC(O)=C(O)C=C2)OC2=C1C(O)=CC([O-])=C2
- UDP-alpha-D-glucose (MNXM1364019; chebi:58885), C15H22N2O17P2, charge -2, SMILES O=C1C=CN([C@@H]2O[C@H](COP(=O)([O-])OP(=O)([O-])O[C@H]3O[C@H](CO)[C@@H](O)[C@H](O)[C@H]3O)[C@@H](O)[C@H]2O)C(=O)N1
- (2S,3R)-dihydroquercetin (MNXM5678; chebi:32330), C15H12O7, charge 0, SMILES O=C1C2=C(C=C(O)C=C2O)O[C@@H](C2=CC(O)=C(O)C=C2)[C@H]1O
EC numbers: 2.4.1.91 (flavonol 3-O-glucosyltransferase)

The same reaction in each source database:
- ModelSEED rxn36717 (flavonol 3-O-glucosyltransferase; FLAVONOL-3-O-GLUCOSYLTRANSFERASE-RXN.c.metaexp.CPD-10291_CPD-12575_CPD1F-437; GTI; UDP-glucose:flavonol 3-O-D-glucosyltransferase; UDP-glucose:flavonol 3-O-glucosyltransferase; UDPG:flavonoid-3-O-glucosyltransferase; uridine diphosphoglucose-flavonol 3-O-glucosyltransferase): UDP-glucose + cis-Dihydroquercetin = UDP + 3 H+ + glucosyl 3-quercetin
- ModelSEED rxn38102 (FLAVONOL-3-O-GLUCOSYLTRANSFERASE-RXN.e.maizeexp.CPD-10291_CPD-12575_CPD1F-437; GTI; UDP-glucose:flavonol 3-O-D-glucosyltransferase; UDP-glucose:flavonol 3-O-glucosyltransferase; UDPG:flavonoid-3-O-glucosyltransferase; flavonol 3-O-glucosyltransferase; uridine diphosphoglucose-flavonol 3-O-glucosyltransferase): UDP-glucose + cis-Dihydroquercetin = UDP + 3 H+ + glucosyl 3-quercetin
